HLA-DRB3: pathway-derived functional interactions
Reactome functional interaction network. Organism: Homo sapiens.

HLA-DRB3 acts on [catalysis, same complex, shared input] ZAP70.
HLA-DRB3 acts on [catalysis] GRAP2, LAT, LCP2, PLCG1, PRKCQ.
HLA-DRB3 acts on and is acted on by [catalysis, same complex, shared input] CD247, CD3D, CD3E, CD3G, CD4, HLA-DPA1, HLA-DQA1, HLA-DQA2, HLA-DRA, LCK, TRAC, TRAV19, TRAV29DV5, TRAV8-4, TRBC1, TRBV12-3, TRBV7-9.
HLA-DRB3 acts on and is acted on by [catalysis, shared input] HLA-DPB1, HLA-DQB1, HLA-DQB2, HLA-DRB1, HLA-DRB4, HLA-DRB5.
HLA-DRB3 is acted on by [catalysis, same complex, shared input] DNM2.
HLA-DRB3 is acted on by [catalysis] CD274, CSK, CTSD, CTSF, CTSL, CTSS, CTSV, LGMN, PAG1, PDCD1, PDCD1LG2, PTPN11, PTPN22, PTPN6.
HLA-DRB3 is functionally linked, without direction, to [catalysis, inhibition] PTPRC, PTPRJ.
HLA-DRB3 is functionally linked, without direction, to [same complex, shared input] AP1B1, AP1G1, AP1M1, AP1M2, AP1S1, AP1S2, AP1S3, AP2A1, AP2A2, AP2B1, AP2M1, AP2S1, ARF1, CANX, CD74, CLTA, CLTC, HLA-DMA, HLA-DMB, HLA-DOA, HLA-DOB, LAG3, SAR1B, SEC13, SEC23A, SEC24A, SEC24B, SEC24C, SEC24D, SEC31A, SH3GL2.
HLA-DRB3 is functionally linked, without direction, to [shared input] ACTR10, ACTR1A, ACTR1B, CAPZA1, CAPZA2, CAPZA3, CAPZB, CENPE, DCTN1, DCTN2, DCTN3, DCTN4, DCTN5, DCTN6, DYNC1H1, DYNC1I1, DYNC1I2, DYNC1LI1, DYNC1LI2, DYNLL1, DYNLL2, KIF11, KIF15, KIF18A, KIF22, KIF23, KIF26A, KIF2A, KIF2B, KIF2C, KIF3A, KIF3B, KIF3C, KIF4A, KIF4B, KIF5A, KIFAP3, KLC1, KLC2, OSBPL1A, RAB7A, RACGAP1, RILP, SPTBN2.
HLA-DRB3 is inhibited by (-) [inhibition] CD101.